Protein: TLE1 (TLE family member 1, transcriptional corepressor)
Species: Homo sapiens
Database: PhosphoSitePlus regulatory sites
Protein type: Nuclear receptor co-regulator; Transcription, coactivator/corepressor
UniProt: Q04724

Modified sites with a known effect (4):
- S239 phosphorylation: KDSSHYDsDGDKSDD | function: activity, induced | process: apoptosis, inhibited; transcription, induced; transcription, altered; cell growth, altered | PMID 15367661; 22354967; 24270405
- S253 phosphorylation: DNLVVDVsNEDPSSP | process: apoptosis, inhibited | PMID 22354967
- S286 phosphorylation: LKKDASSsPASTASS | function: molecular association, regulation | process: transcription, induced | other binding: DNA (effect not reported) | PMID 19956621; 24270405
- S289 phosphorylation: DASSSPAsTASSASS | process: transcription, induced | PMID 24270405
